# LY2119620
Type: synthetic organic

Targets:
1. M2 receptor [CHRM2] (allosteric modulator, positive; pKd 5.5-5.7; human; PMID 24256733, 24807965)
2. M4 receptor [CHRM4] (allosteric modulator, positive; pKd 5.5; human; PMID 24807965)